Disease: lymphoma
Organism: Homo sapiens
Source: PhosphoSitePlus disease-associated sites

Proteins with increased modification (2):
- GSK3B (glycogen synthase kinase 3 beta): S9-p increased (mantle cell lymphoma, 67% of tumors showed positive S9 phosphorylation.); PMID 20224723
- PTPN11 (protein tyrosine phosphatase non-receptor type 11): Y584-p increased (Anaplastic large cell lymphomas (ALCL) which contain NPM-ALK translocations); Y546-p increased (Anaplastic large cell lymphomas (ALCL) which contain NPM-ALK translocations); PMID 17483340
